A logical model


Species
- Suppressor of Fused: symbol SuFu; levels 0-1. Suppressor of Fused directly binds Cubitus interruptus (CI) (Monnier et al, 1998; Lum et al, 2003) and reduces  the  abundance (Ohlmeyer and Kalderon, 1998) and nuclear accumulation of CI (Methot and Basler ,2000;  Wang et al, 2000). SU(FU) is phosphorylated by FU in response to HH signalling (Lum et al, 2003). In the absence of HH signaling, non phosphorylated SU(FU) binds to CI and thereby prevents nuclear accumulation of CI-act, the activated form of CI. Upon reception of the HH signal, FU is activated and counteracts SU(FU), favouring the activatory CI-act form (Monnier, 1998).
- Targets: levels 0-1. HH pathway target genes participate in embryo segmentation, in mesoderm specification, as well as in cardiac cell diversification.
- Shaggy: symbol Sgg; levels 0-1; fixed. Zeste white 3 or Shaggy  (Sgg), functions in concert with the protein kinase A (PKA) and casein kinase 1a (CK1a)  to promote the phorphorylation of CI (Price and Kalderon 2002; Jia et al. 2002) and its subsequent proteolytic processing into a truncated repressive form. Sgg is scaffolded by COS.
- Smoothened: symbol Smo; levels 0-1. The activity of Smoothened (SMO) is regulated by the transmembrane protein Patched (PTC) (Taipale et al,  2002) and the Hedgehog (HH) signalling molecule that binds PTC. In the absence of HH, SMO activity is inhibited. Upon inactivation of PTC by HH binding, SMO recruits a large cytoplasmic complex to its cytoplasmic tail that  contains COS (Lum et al, 2003; Jia et al, 2003; Ogden et al, 2003; Hooper, 2003), FU (Robbins et al, 1997; Lum et  al, 2003; Ruel et al, 2003), and CI (Sisson et al, 1997; Wang et al, 2000, Zhang et al, 2005).  This complex is required for CI-act formation (Zhang et al.
- Hh exterior input: symbol Hh; levels 0-1. Hedgehog (HH) is a segment polarity gene (Nusslein-Volhard and Wieschaus, 1980; Lee et al, 1992) encoding  a 47-kD protein that undergoes an intramolecular cleavage to yield a mature, N-terminal signaling polypeptide (Lee et al, 1994). This signaling protein is modified by cholesterol on the C-terminus and palmitoylated on a cysteine near the N-terminus (Porter et al, 1996).  This dually lipidated molecule requires the action of Dispatched (Disp) for release from the cell membrane  (Ma et al, 2002). Movement to neighboring cells likely involves the glypican family member Dally-like (Dlp) (Desb
- Shifted: symbol Shf; levels 0-1; fixed. shifted (shf) mutations decrease the range and level of HH signaling (Glise et al, 2005; Gorfinkiel et al, 2005)  SHF acts upstream of CI stabilization, while PTC acts downstream from SHF in HH pathway. SHF is required for normal range of movement of cholesterol modified HH in the wing disc. Secreted SHF controls the stability (accumulation) and movement of HH through direct interaction with HH.
- Dispatched: symbol Dsp; levels 0-1; fixed. Dispatched (DISP) is a multi-span transmembrane protein essential for HH trafficking in producing cells.  DISP appears to control the release of HH-Np from the produciIng cells.  In the absence of DISP function, HH-Np accumulates in the producing cells and fails to move towards receiving  cells (Burke et al,, 1999, Ma et al, 2002).
- Ci repressor: symbol Ci_rep; levels 0-1. Cubitus Interruptus (CI) is the transcriptional effector of the HH pathway (Forbes et al, 1993; Alexandre et al,  1996). Repressor CI activity is mediated by an N-terminal protein fragment CI-rep lacking the carboxy regulatory  domain (Aza-Blanc et al. 1997). Proteolysis of CI is initiated by phosphorylation by the protein kinases PKA, SGG and CK1a (Chen et al, 1998; Price and Kalderon, 2002; Jia et al, 2002). Activation of the Hedgehog (HH) pathway abrogates this processing (Aza-Blanc et al. 1997). CI directly binds to the other HH pathway components  COS (Sisson et al, 1997; Robbins et al, 1
- Tout velu: symbol Ttv; levels 0-1; fixed. Production of heparan sulfate proteoglycans (HSPG) involved in HH movement, such as Dally and Dally-like  (DLP), requires Tout-velu (TTV), a heparan sulphate copolymerase. In the absence of TTV activity, HH is only seen in HH-expressing cells, indicating that HH does not move beyond its site of production.  HSPGs are needed for HH to reach target cells, while TTV is required for proper diffusion of the cholesterol-modified, membrane-associated HH-Np (Lind et al, 1998; The et al, 1999, Bellaiche et al, 1999, Han et al, 2004, Lin et al, 2004).
- Supernumary limbs: symbol Slmb; levels 0-1; fixed. The F-box protein supernumerary limbs (SLMB) functions as an adaptor protein between the ubiquitin  ligase complex and substrates to be targeted for ubiquitinylation (Spencer et al, 1998).  In the absence of HH, CI phosphorylation enables the recruitment of SLMB(Jia et al, 2005), resulting in CI  ubiquitinylation and  its proteasome-mediated proteolytic processing into a repressor (Theodosiou et al, 1998; Jiang and Struhl, 1998).
- Casein kinase 1 alpha: symbol CK1a; levels 0-1; fixed. Casein kinase 1a (CK1a) phosphorylates both SMO (Jia et al, 2004; Apionishev et al, 2005; Zhang et al,  2004) and CI (Price and Kalderon, 2002; Jia et al, 2002). Phosphorylation by PKA primes both SMO and CI for  subsequent CK1a phosphorylation.
- Brother of iHog: symbol Boi; levels 0-1; fixed. Brother of iHog (BOI), like IHOG, functions as a receptor for Hedgehog (HH).  BOI is a member of a larger family of HH-binding proteins that includes IHOG (Yao et al, 2006; Wilson et  al, 2006).
- Lipophorin: levels 0-1; fixed. Lipophorins are lipid-transporting particles that are important for Hedgehog (HH) movement.  Lipophorins form a complex with HH and membrane associated and solubilized glypican family members.  Interactions between lipophorins and the glypicans are mediated by the heparan sulfate moieties found on  glypicans, and these interactions are likely important to HH movement.  Lipophorins remain associated with glypicans when they are released from the plasma membrane.  The released form of Dally is found in endosomes containing Lipophorin, HH, and the HH receptor PTC (in  receiving cells).Lipophorins
- Protein kinase A : symbol Pka; levels 0-1; fixed. Protein kinase A (PKA) acts at two levels in HH pathway. Phosphorylation of SMO cytoplasmic tail by PKA is  important for SMO-mediated recruitment of the cytoplasmic regulatory complex (COS, FU, and CI)  (Robbins et al, 1997; Sisson et al, 1997; Wang et al. 2000; Lum et al, 2003; Jia et al, 2003 and 2004; Ogden et  al. 2003; Hooper 2003; Ruel et al, 2003; Zhang et al, 2004 and 2005; Apionishev et al, 2005).  Phosphorylation of CI by PKA ultimately targets CI for proteolytic processing into a transcriptional repressor CI-rep (Chen et al. 1998; Price and Kalderon 1999).
- Target of Wingless: symbol Tow; levels 0-1; fixed. The effect of Target of Wingless (TOW) over-expression on HH signalling occurs specifically in HH receiving  cells. TOW apparently acts downstream of PTC, upstream of SMO and independently of COS, to  destabilize positive pathway members and conversely stabilize negative members, resulting in a repression of  all levels of HH signalling. Both ectopic PTC and TOW cause lipophorin accumulation in imaginal discs.  Loss of TOW leads to sensitized HH signalling, with a phenotype resembling SU(FU) loss of function.  PTC repression of SMO is tentatively mediated by TOW, possibly through regulation of
- dally-like: symbol Dlp; levels 0-1. The heparan sulfate proteoglycan Dally and DLP are the substrates for TTV and are involved in HH movement  signalling (Han et al, 2003). During mesoderm specification, Bap expression is strikingly reduced in dally or dlp knockout embryos (Han et al., 2003). DLP is required for full-strength HH signalling, but does not affect the range over which HH spreads (Eugster et al, 2007).
- Ci activator: symbol Ci_act; levels 0-1. Cubitus Interruptus (CI) is the transcriptional effector of the HH pathway (Forbes et al, 1993; Alexandre et al,  1996). Pathway activation is mediated by the full-length CI molecule CI-act (Aza-Blanc et al. 1997).  CI directly binds to the other HH pathway components COS (Sisson et al, 1997; Robbins et al, 1997; Wang et al,  2000, Zhang et al., 2005) and SU(FU) (Monnier et al. 1998; Lum et al. 2003).
- Costa: symbol Cos; levels 0-1. Costa (COS) is a kinesin-like molecule with no predicted motor function (Sisson et al, 1997; Robbins et al, 1997).  In the presence of HH, COS forms a complex with SMO (Lum et al, 2003; Jia et al. 2003; Odgen et al, 2003;  Hooper, 2003), and recruits FU and CI with SMO (Sisson et al, 1997; Robbins et al, 1997; Wang et al, 2000; Lum et  al, 2003; Zhang et al, 2005). This complex allows the dissociation of CI, leading to its activation and translocation to the nucleus. In the absence of HH binding, FU and COS are basally phosphorylated and, together with CI, form a complex sequestered on microtu
- Rasp: levels 0-1; fixed. Skinny Hedgehog or Rasp likely palmitoylates Hedgehog (HH), a modification essential for its activity.  Rasp is a 12-transmembrane protein with similarities to acyltransferases, encoded by a segment-polarity gene.  Reduction or loss of Rasp function thus reduces the hydrophobicity of HH, consistent with a loss of NH2- terminal palmitoylation and with a role for Rasp function in palmitate transfer (Chamoun et al, 2001).
- interference hedgehog: symbol iHog; levels 0-1; fixed. Interference Hog (IHOG) is a receptor for Hedgehog (HH) (McLellan et al, 2006) that facilitates the  binding  of HH to Patched (PTC). IHOG is a type I transmembrane glycoprotein, containing immunoglobulin (Ig) domains and fibronectin type III (FNIII) domains on its N-terminus (Yao et al, 2006, Wilson, 2006).
- G protein receptor-coupled kinase 2: symbol Gprk2; levels 0-1; fixed. G protein receptor-coupled kinase 2 (GPRK2) participates in the Hedgehog (HH) pathway, likely by  contributing to SMO protein phosphorylation in response to HH (Molnar et al, 2007).
- Pka: symbol Ptc; levels 0-1. Patched (PTC) is a receptor for HH (Chen and Struhl, 1996; Marigo et al, 1996). In the absence of HH binding, PTC suppresses the function of the transmembrane protein SMO (Taipale et al, 2002). PTC may also contributes to the control of the processing of lipophorin (Alyers et al, 2009). In the embryo imaginal discs, the distribution of HH in  receiving cells is regulated by the receptor PTC, which is expressed in all anterior compartment cells and is up-  regulated by HH signalling (Forbes et al, 1993; Goodrich et al, 1996; Marigo et al, 1996). Up-regulated PTC protein in HH-responding wing ce
- division abnormally delayed: symbol Dally; levels 0-1. The heparan sulfate proteoglycanDivision Abnormally Delayed (DALLY) and Dally-like (DLP) are the  substrates for TTV and are involved in HH signalling (Han et al, 2003).  Activated by HH signalling in the wild type, bap expression is strikingly reduced in dally or dlp knockout  embryos (Han et al., 2003). In wing development, loss of function of DALLY and DLP is similar to a typical loss of HH function. Both DALLY and DLP are required for full-strength HH signaling, but do not affect the range over which HH spreads (Eugster et al, 2007).
- Fused: symbol Fu; levels 0-1. Fused (FU) is a segment polarity gene (Nusslein-Volhard and Wieschaus 1980) that encodes a putative serine-  threonine kinase (Preat et al, 1990; Nybakken et al, 2002).  FU is a partner for the kinesin-like protein Costa (COS) (Sisson et al, 1997; Robbins et al, 1997; Lum et al., 2003)  and participates in the Hedgehog (HH) signal transduction pathway.  In the absence of HH stimulation, FU and COS are basally phosphorylated and, together with CI, form a  high molecular weight protein complex that binds to microtubules.  In the presence of HH stimulation, FU and COS are hyperphosphorylated, and

Logical rules
- Suppressor of Fused: level 1 if not Fu:1; otherwise 0
   inputs: Fused (inhibits)
   PMID 1468628, PMID 7498739, PMID 9601642, PMID 14636583, PMID 10952898, PMID 11090136
- Targets: level 1 if Ci_act:1 and not Ci_rep:1; otherwise 0
   inputs: Ci repressor (inhibits), Ci activator (activates)
- Smoothened: level 1 if Gprk2:1 and not Ptc:1 and not Tow:1; otherwise 0
   inputs: Target of Wingless (inhibits), G protein receptor-coupled kinase 2 (activates), Pka (inhibits)
   PMID 17483466, PMID 12192414, PMID 14636583, PMID 14597665, PMID 14614827, PMID 12874118
- Hh exterior input: level 1 if Dlp:1 and iHog:1 and Rasp:1 and Dsp:1 and Shf:1 and Lipophorin:1 and Boi:1 and Dally:1; otherwise 0
   inputs: Shifted (activates), Dispatched (activates), Brother of iHog (activates), Lipophorin (activates), dally-like (activates), Rasp (activates), interference hedgehog (activates), division abnormally delayed (activates)
   PMID 6776413, PMID 1394430, PMID 7985023, PMID 8689684, PMID 12372301, PMID 14602684
- Ci repressor: level 1 if CK1a:1 and Slmb:1 and Sgg:1 and SuFu:1 and Pka:1 and Cos:1; otherwise 0
   inputs: Suppressor of Fused (activates), Shaggy (activates), Supernumary limbs (activates), Casein kinase 1 alpha (activates), Protein kinase A  (activates), Costa (activates)
   PMID 2166702, PMID 8049467, PMID 8769644, PMID 9215627, PMID 9482888, PMID 10477300
- dally-like: level 1 if Ttv:1; otherwise 0
   inputs: Tout velu (activates)
   PMID 8985186, PMID 14729575
- Ci activator: level 1 if not ((CK1a or Sgg or Pka:1) and Cos and SuFu and Slmb); otherwise 0
   inputs: Suppressor of Fused (inhibits), Shaggy (inhibits), Supernumary limbs (inhibits), Casein kinase 1 alpha (inhibits), Protein kinase A  (inhibits), Costa (inhibits)
   PMID 2166702, PMID 8049467, PMID 8769644, PMID 9215627, PMID 9482888, PMID 10477300
- Costa: level 1 if not Fu:1 and not Smo:1; otherwise 0
   inputs: Smoothened (inhibits), Fused (inhibits)
   PMID 9244298, PMID 11912487, PMID 14636583, PMID 14597665, PMID 14614827, PMID 12874118
- Pka: level 1 if not Hh:1; level 0 if active inputs are exactly {Hh}; otherwise 0
   inputs: Hh exterior input (inhibits)
   PMID 8049467, PMID 8595881, PMID 8906794, PMID 8898207, PMID 12192414, PMID 19285058
- division abnormally delayed: level 1 if Ttv:1; otherwise 0
   inputs: Tout velu (activates)
   PMID 8985186, PMID 14729575, PMID 17609110
- Fused: level 1 if Smo:1; otherwise 0
   inputs: Smoothened (activates)
   PMID 6776413, PMID 1468628, PMID 11934882, PMID 9244298, PMID 9244297, PMID 14636583

This is Hh__Pathway_11Jun2013 (GINsim logical model, repository sybila/biodivine-boolean-models).

Publication: PMID 16678090, PMID 7985023, PMID 11731473, PMID 11290291, PMID 18379584, PMID 19285058, PMID 8824192, PMID 9593755, PMID 11090136, PMID 11748147, PMID 11486055, PMID 20207148, PMID 11861468, PMID 8706127, PMID 12663920, PMID 8898207

The precursor of HH is auto-catalytically cleaved to produce an N-terminal (HH-N) and a C- 
terminal (HH-C) fragments (Lee et al, 1994; Porter et al, 1996b). 
A cholesterol moiety is covalently attached to the last amino acid of HH-N to create HH-Np, that is responsible for the biological activities of HH proteins (Ingham and McMahon, 2001; Lee et al, 1994; Porter et al, 1996b). 
The N-terminal region of HH-Np is further modified by addition of palmitate that is essential for its signalling activity (Pepinsky et al, 1998, Wang et al, 2000; Amanai and Jiang, 2001; Chamoun et al, 2001; Lee and Treisman, 2001; Micchelli et al, 2002). 
We model these aspects by an AND rule (combining inputs from DLP, IHOG, Rasp, DISP, SHF, 
Lipophorin, BOI and DALLY) attached to the component representing the secreted HH 
molecule, denoted Hh in our model. 
Two integral membrane proteins are involved in HH signal reception: Patched and Smoothened. 
HH binding to its receptor Patched (PTC) relieves PTC-mediated repression of Smoothened 
(SMO), a serpentine-like membrane protein required for HH signalling (Alcedo et al., 1996; 
Chen and Struhl, 1996). 
This allows SMO stabilisation, activation, and phosphorylation by Shaggy (SGG), and 
downstream signalling through the formation of a protein complex including the serine threonine kinase Fused (FU), the kinesin-like protein Costa (COS), and the protein Suppressor of Fused (SU(FU)), ultimately controlling the post-translational processing of the protein Cubitus interruptus (CI) (Lum et al, 2003). 
In the absence of HH, COS binds CI directly and sequesters it in the cytoplasm with the help of 
SUFU. The recruitment of different kinases (Casein kinase 1 alpha, Shaggy, Protein kinase A) then leads to the phosphorylation of CI and to its proteolysis by SLMB. 
The resulting truncated protein (CI_rep) is released and enters the nucleus, where it has a 
transcriptional repressing activity. 
Recent evidence further indicates that SMO is inhibited by TOW, which tentatively mediates the 
effect of PTC on SMO (Ayers et al, 2009 and 2010). 
Following SMO activation, the transcription factor CI is phosphorylated and translocated into the nucleus in its entire form, which plays a transcriptional activatory role (CI_act). 
In the model, a cascade of inhibitions, from HH on PTC, and from PTC on SMO, implements the 
indirect positive action of HH on SMO. 
A protein complex including CI, COS, and FU, phosphorylates and thereby inhibits SU(FU), 
ultimately favouring the CI activatory form and its translocation into the nucleus. 
We model the roles of the kinases (SGG, PKA, and CK1a), COS and SU(FU) (both needed to 
recruit the kinases) in the processing of CI in terms of inhibitory interactions on CI_act and 
activatory interactions on CI_rep (Wilson et al, 2006 and Aikin et al, 2008). 
Complexes are represented implicitly (they are formed as soon as the components are 
synthesised or activated), while logical rules define component activity requirements to form 
CI_act versus CI_rep forms. 
To explore the dynamic of the pathway, we define two initial states to simulate the presence and the absence of signalling. On one hand, the non binding of HH (level expression 0) triggers a series of signalling cascades that lead to the activation of several kinases (for example SGG, 
PKA, CK1a, ...) at level of expression 1, which will permit the formation of CI repressor 
(expressed at level 1), which in turn will inhibit the targets. On the other hand, the presence of 
HH (level of expression 1) leads to a stable state corresponding to the signalling conditions 
leading to the formation of CI activator that will activate the targets node (level of expression 1).